agnestins biosynthetic gene cluster (FunBGCs FBGC00249)

Organism: Paecilomyces divaricatus K5103
Core enzymes: NR-PKS

Genes, in cluster order
- agnL12 (QBG38876.1; 433 aa, -): major facilitator superfamily transporter AgnL12
- agnL11 (QBG38877.1; 684 aa, +): transcription factor AgnL11
- agn10 (QBG38878.1; 404 aa, -): transcription factor Agn10
- agnL9 (QBG38879.1; 439 aa, -): transcriptional coactivator AgnL9
- agnL8 (QBG38880.1; 174 aa, +): dehydratase AgnL8
- agnL7 (QBG38881.1; 314 aa, +): metallo-beta-lactamase-like thioesterase AgnL7
- agnL6 (QBG38882.1; 268 aa, -): short-chain dehydrogenase/reductase AgnL6
- agnL5 (QBG38883.1; 161 aa, +): isomerase AgnL5
- agnL4 (QBG38884.1; 262 aa, +): short-chain dehydrogenase/reductase AgnL4
- agnL3 (QBG38885.1; 460 aa, +): dioxygenase AgnL3
- agnL2 (QBG38886.1; 164 aa, +): anthrone oxygenase AgnL2
- agnL1 (QBG38887.1; 149 aa, -): decarboxylase AgnL1
- agnPKS (QBG38888.1; 1807 aa, -): polyketide synthase AgnPKS

References: PMID 30746079, doi:10.1039/c8sc03778g